4'-hydroxydiclofenac
Homo sapiens, Comparative Toxicogenomics Database, MeSH C108036

4'-hydroxydiclofenac results in increased expression of mRNA:
- CCL2, CXCL8 (PMID 24104198)

4'-hydroxydiclofenac affects the activity of protein:
- ESR1 (PMID 29777833)

Interactions in context:
- 4'-hydroxydiclofenac binds to and affects the activity of AR protein (PMID 29777833)
- [CYP2C9 mRNA results in increased metabolism of Diclofenac] which results in increased chemical synthesis of 4'-hydroxydiclofenac (PMID 29555536)
- [CYP2C9 protein co-treated with GSTP1 protein co-treated with Glutathione] results in increased abundance of 4'-hydroxydiclofenac (PMID 24246759)
- [[CYP2C9 protein co-treated with GSTP1 protein co-treated with Glutathione] results in increased hydroxylation of Diclofenac] which results in increased abundance of 4'-hydroxydiclofenac (PMID 24246759)
- CYP2C9 protein results in increased chemical synthesis of 4'-hydroxydiclofenac (PMID 12401345, 15155557)
- [CYP2C9 protein results in increased hydroxylation of Diclofenac] which results in increased chemical synthesis of 4'-hydroxydiclofenac (PMID 35748891)
- [CYP2C9 protein results in increased metabolism of Diclofenac] which results in increased abundance of 4'-hydroxydiclofenac (PMID 24104198)
- [CYP2C9 protein results in increased metabolism of Diclofenac] which results in increased chemical synthesis of 4'-hydroxydiclofenac (PMID 25084468, 35366062)
- Sulfaphenazole inhibits the reaction [[CYP2C9 protein co-treated with GSTP1 protein co-treated with Glutathione] results in increased abundance of 4'-hydroxydiclofenac] (PMID 24246759)
- [[Ticrynafen results in decreased activity of CYP2C9 protein] which affects the metabolism of Diclofenac] which affects the abundance of 4'-hydroxydiclofenac (PMID 31854189)
- [CYP2D6 protein co-treated with GSTP1 protein co-treated with Glutathione] results in increased abundance of 4'-hydroxydiclofenac (PMID 24246759)
- [[CYP2D6 protein co-treated with GSTP1 protein co-treated with Glutathione] results in increased hydroxylation of Diclofenac] which results in increased abundance of 4'-hydroxydiclofenac (PMID 24246759)
- GSTP1 protein results in increased glutathionylation of 4'-hydroxydiclofenac (PMID 24552538)
- NQO1 protein inhibits the reaction [GSTP1 protein results in increased glutathionylation of 4'-hydroxydiclofenac] (PMID 24552538)
- 4'-hydroxydiclofenac affects the reaction [[Ionomycin co-treated with Tetradecanoylphorbol Acetate] results in increased secretion of IL10 protein] (PMID 29777833)
- 4'-hydroxydiclofenac affects the reaction [[Ionomycin co-treated with Tetradecanoylphorbol Acetate] results in increased secretion of IL2 protein] (PMID 29777833)
- 4'-hydroxydiclofenac affects the reaction [[Ionomycin co-treated with Tetradecanoylphorbol Acetate] results in increased secretion of IL4 protein] (PMID 29777833)
- 4'-hydroxydiclofenac affects the reaction [[Ionomycin co-treated with Tetradecanoylphorbol Acetate] results in increased secretion of IL6 protein] (PMID 29777833)
- 4'-hydroxydiclofenac promotes the reaction [[Hydrogen Peroxide co-treated with MPO protein co-treated with Glutathione] results in increased glutathionylation of 5,5-dimethyl-1-pyrroline-1-oxide] (PMID 28754375)
- 4'-hydroxydiclofenac promotes the reaction [Hydrogen Peroxide results in increased activity of MPO protein] (PMID 28754375)
- [Hydrogen Peroxide results in increased activity of MPO protein] which results in increased oxidation of and results in increased susceptibility to 4'-hydroxydiclofenac (PMID 28754375)
- NQO2 protein results in increased reduction of and results in decreased glutathionylation of 4'-hydroxydiclofenac (PMID 29281794)
- 4'-hydroxydiclofenac binds to and affects the activity of NR3C1 protein (PMID 29777833)
- 4'-hydroxydiclofenac affects the reaction [[Ionomycin co-treated with Tetradecanoylphorbol Acetate] results in increased secretion of TNF protein] (PMID 29777833)

Effects on cell and tissue processes:
- 4'-hydroxydiclofenac results in increased cell death, in Monocytes (PMID 24104198)
- 4'-hydroxydiclofenac promotes the reaction [[Hydrogen Peroxide co-treated with MPO protein co-treated with Glutathione] results in increased glutathione derivative biosynthetic process] (PMID 28754375)
- [4'-hydroxydiclofenac results in increased susceptibility to Hydrogen Peroxide] which affects glutathione metabolic process, in HL-60 Cells (PMID 28754375)
- [[4'-hydroxydiclofenac results in increased susceptibility to Hydrogen Peroxide] which affects glutathione metabolic process] which results in decreased abundance of Glutathione, in HL-60 Cells (PMID 28754375)
- [Hydrogen Peroxide results in increased susceptibility to 4'-hydroxydiclofenac] which affects glutathione metabolic process, in HL-60 Cells (PMID 28754375)
- [[Hydrogen Peroxide results in increased susceptibility to 4'-hydroxydiclofenac] which affects glutathione metabolic process] which results in decreased abundance of Glutathione, in HL-60 Cells (PMID 28754375)
- [4'-hydroxydiclofenac results in increased susceptibility to Hydrogen Peroxide] which results in decreased positive regulation of ATP biosynthetic process, in HL-60 Cells (PMID 28754375)
- [Hydrogen Peroxide results in increased susceptibility to 4'-hydroxydiclofenac] which results in decreased positive regulation of ATP biosynthetic process, in HL-60 Cells (PMID 28754375)
- 4'-hydroxydiclofenac results in increased positive regulation of cell death, in HL-60 Cells (PMID 28754375)
- [4'-hydroxydiclofenac results in increased susceptibility to Hydrogen Peroxide] which results in increased positive regulation of cell death, in HL-60 Cells (PMID 28754375)
- [Hydrogen Peroxide results in increased susceptibility to 4'-hydroxydiclofenac] which results in increased positive regulation of cell death, in HL-60 Cells (PMID 28754375)
- [4'-hydroxydiclofenac results in increased susceptibility to Hydrogen Peroxide] which results in decreased positive regulation of mitochondrial membrane potential, in HL-60 Cells (PMID 28754375)
- [Hydrogen Peroxide results in increased susceptibility to 4'-hydroxydiclofenac] which results in decreased positive regulation of mitochondrial membrane potential, in HL-60 Cells (PMID 28754375)
- 4'-hydroxydiclofenac promotes the reaction [Hydrogen Peroxide results in increased positive regulation of peroxidase activity] (PMID 28754375)
